Transcriptomic Analyses Reveal Key Genes Involved in Pigment Biosynthesis Related to Leaf Color Change of Liquidambar formosana Hance
Transcriptomic Analyses Reveal Key Genes Involved in Pigment Biosynthesis Related to Leaf Color Change of Liquidambar formosana Hance. Yanjun Li, et al. Molecules. 2022 Sep;27(17):5433. PMC9457658, F6

Schematic representation of the anthocyanin biosynthetic pathway. PAL, phenylalanine ammonia lyase; C4H, cinnamate-4-hydroxylase; 4CL, 4-coumaroyl-coA synthase; CHS, chalcone synthase; CHI, chalcone isomerase; F3H, flavanone 3-hydroxylase; F3′H, flavonoid 3′-hydroxylase; F3′5′H, flavonoid 3′,5′-hydroxylase; DFR, dihydroflavonol 4-reductase; ANS, anthocyanidin synthase; UFGT, flavonoid 3-O-glucosyltransferase; FLS, flavonol synthase. The “*” means multiplication.
